Organism: Homo sapiens
Source: CollecTRI2
Regulator class: candidate transcription cofactor
Content: signed links from curated resources and from text mining of abstracts (ExTRI2); counts in brackets are statements of an increase or a decrease

Targets with no sign in the literature, given a positive sign by the database's default rules (2):
- SNAI1 (snail family transcriptional repressor 1): ExTRI2; PMID 35597793
- SOX9 (SRY-box transcription factor 9): ExTRI2; PMID 35597793

Regulator: PHF13 (PHD finger protein 13)
